Candidate Homo sapiens genes, from OCR of the figure and alias matching: TMPRSS2, NLRP3, CASP1, MYD88, ACE2, IL6
Candidate Mus musculus genes, from OCR of the figure and alias matching: Tmprss2, Tlr8, Tlr7, Nlrp3, Casp1, Myd88, Ace2, Il6, Ifna

Caption: Structure and Infectivity of SARS-CoV-2 infection and acute lung injury. A Schematic structure of SARS-CoV-2 virus is a positive single-stranded RNA virus. Nucleic acid is encapsulated with viral nucleocapsid protein. The outer structure comprises four proteins, namely, envelope protein, hemagglutinin protein dimer, spike protein, and membrane-associated glycoprotein. The accessory proteins or non-structural proteins are encoded by the viral genome to assist infectivity and perpetuation. B Cascade of events in SARS-CoV-2 binding and replication and host response. (1) Viral spike binds to ACE2 and entry is assisted by cleavage by TMPRSS2 and fusion of the virus particle. (2) Release of viral genome and replication by viral RNA polymerase, upon which host antiviral/ ds-RNA sensing RIG-I pathway is activated (not shown) to produce interferons. (3) Translation of viral proteins, both structural and non-structural using host rough endoplasmic reticulum. (4) Posttranslational modifications and assembly of structural proteins. (5) Packaging and development of new virions. (6) Exocytosis new virions and infection of new cells. (7) Vesicular internalization is the second mode of viral entry initiating host inflammatory response and chemotaxis via TLR 7,8/MyD88/NFkB pathway. (8) SARS-CoV-2 accessory proteins trigger NLRP3/ASC/Casp-1/IL-1b-dependent pyroptosis. (9) Viral infection and antigen presentation by dendritic cells and macrophages leading to the elicitation of anti-viral response by B and T lymphocytes. (10) Dysregulated inflammatory response and extravasation of neutrophils and cytokine storm results in acute lung injury.
Paper: SARS-CoV-2 Infection: Host Response, Immunity, and Therapeutic Targets. Pooja Shivshankar, et al. Inflammation. 2022;45(4):1430-1449. PMC8940980, F1
Pathway figure: SARS-CoV-2 Infection: Host Response, Immunity, and Therapeutic Targets
